cypermethrin
Chrysemys picta bellii, Comparative Toxicogenomics Database, MeSH C017160

Cypermethrin affects the activity of protein:
- GRIN1 (PMID 16139540)
